Reaction: Phenanthrene-9,10-oxide + H2O <=> trans-9(S),10(S)-Dihydrodiolphenanthrene
KEGG reaction R05658

Equation:
Phenanthrene-9,10-oxide + H2O <=> trans-9(S),10(S)-Dihydrodiolphenanthrene

Compounds:
- H2O (C00001, H2O)
- trans-9(S),10(S)-Dihydrodiolphenanthrene (C11428, C14H12O2)
- Phenanthrene-9,10-oxide (C11429, C14H10O)

Substrate-product pairs:
- trans-9(S),10(S)-Dihydrodiolphenanthrene / Phenanthrene-9,10-oxide (RC01447)

Pathways:
- Polycyclic aromatic hydrocarbon degradation (map00624)
- Microbial metabolism in diverse environments (map01120)

Enzymes:
- (EC 3.3.2.-)
